MIR15A: innate immunity interactions
Curated in InnateDB. Organism: Homo sapiens.

- CHUK interacts with MIR15A (transcriptional regulation; MIR15A rna). enzymatic study, epithelial cell, cervical cancer cell line, PMID 20711193